One lipid class (a kind of 1-O-alkyl-2-acyl-glycero-3-phosphoinositol), from SwissLipids.
SMILES: O[C@H]1[C@H](O)[C@@H](O)[C@H](OP([O-])(=O)OC[C@@H](CO([*]))OC([*])=O)[C@H](O)[C@@H]1O

Name of this entry: 1-O-alkyl-2-acyl-sn-glycero-3-phospho-1D-myo-inositol.